A compound

Properties:
Formula: C22H42O4
Exact mass: 370.3083
Mol weight: 370.57

Reactions:
22-Oxodocosanoate <=> this compound (R09459, EC 1.2.-.-)

Pathways:
Cutin, suberine and wax biosynthesis (map00073)

Classification:
Lipids > FA  Fatty acyls > FA01 Fatty Acids and Conjugates > FA0117 Dicarboxylic acids

This compound is Docosanedioate.
KEGG compound C19625
Also called: Docosanedioic acid

Cross-references:
PubChem: 135626113
LIPIDMAPS: LMFA01170037
